IFNA16 (Homo sapiens): relations recorded in Comparative Toxicogenomics Database

IFNA16 is affected by 8'-apo-beta,psi-caroten-8'-al [PMID 17034753]; beta-carotene [PMID 17034753]; cadmium atom [PMID 35301059]; protein kinase inhibitor [PMID 28003376].